Biosynthesis of mannosylated glycolipids in mycobacteria
The mycobacterial glycoside hydrolase LamH enables capsular arabinomannan release and stimulates growth. Aaron Franklin, et al. bioRxiv. 2023 Oct 26;NA(NA). PMC10634837, F1

a) The biosynthetic pathway for LM and LAM results in three primary products, PIMs, LM and LAM. The degree of acylation for each product can vary, as can secondary modifications on LM and LAM. An unknown process drives expression of AM and M on the surface of the bacteria as part of their capsule. A simplified structure of LM/LAM is presented for clarity. Grey text indicates glycolipid species. b) Ribbon diagram of Aman6 (PDB:5AGD; grey) in complex with ɑ-1,6 mannotetraose aligned in ccp4i Superpose with the AlphaFold 2.0 predicted structure for LamH (Rv0365c) associated with its Uniprot entry (O06315; blue). c) The confirmed catalytic residues in Aman6 (D124/D125; D125N mutant in 5AGD; grey) are conserved in LamH (D96/D97; blue). d) Phylogenetic tree of GH76 enzymes from the Mycobacteriales. Genomes for all available members of the Mycobacteriales were used to generate a custom BLAST database in Geneious Prime 2023.1.1. LamH was used as a query in a BLAST search of this database, yielding high-confidence homologs from all species. This list of proteins was submitted to NGPhylogeny.fr using the PHYML/OneClick tool, the tree was then manually coloured to identify individual genera.

Possible Homo sapiens genes, matched automatically to the figure's text: DGAT1, DGAT2, AWAT2, TSC1, TSC2, ANPEP, IGKV3-31, ADRA1D, TSPAN7, ZNF2, IGKV1-32, NDUFA6, B3GNT2, TUBB3, AP4B1, BHLHE23, IGKV2D-19, GPR162, IGKV2-24
